# RNF135 (ring finger protein 135)

Organism: Homo sapiens
Source: UbiBrowser, known E3 ligase substrates

E3 family: RING

Substrates (1):
- RIGI (RNA sensor RIG-I): Our data suggest that Riplet/RNF135 is a novel factor of the RIG-I pathway that is involved in the evoking of human innate immunity against RNA virus infection, and activates RIG-I through ubiquitination of its C-terminal region; PMID 19017631
